Reaction: hydrogen sulfide (MNXM1366460) + H(+) (MNXM1) + Protein dithiol (MNXM727373) + 2 1,4-benzoquinone (MNXM740100) = Protein-trisulfide (MNXM1562551) + 2 hydroquinone (MNXM376)
Mass and charge balanced.
Compounds:
- hydrogen sulfide (MNXM1366460; chebi:29919), HS, charge -1, SMILES [H][S-]
- H(+) (MNXM1; mnx:PROTON), H, charge 1, SMILES [H+]
- Protein dithiol (MNXM727373; keggC:C02315), C7H11N3O3S2*2, charge 0, SMILES [*]NC(=O)[C@@H](CS)NC(=O)[C@@H](CS)NC([*])=O
- 1,4-benzoquinone (MNXM740100; chebi:16509), C6H4O2, charge 0, SMILES O=C1C=CC(=O)C=C1
- Protein-trisulfide (MNXM1562551; keggC:C22834), C7H9N3O3S3*2, charge 0, SMILES [*]NC(=O)[C@H]1CSSSC[C@@H](NC([*])=O)C(=O)N1
- hydroquinone (MNXM376; chebi:17594), C6H6O2, charge 0, SMILES OC1=CC=C(O)C=C1

The same reaction in each source database:
- KEGG: Hydrogen sulfide + Protein dithiol + 2 p-Benzoquinone <=> Protein-trisulfide + 2 Hydroquinone

Names: hydrogen sulfide:[DsrC protein]-dithiol oxidoreductase (trisulfide-forming); [DsrC]-trisulfide reductase
EC numbers: 1.8.5.10 ([DsrC]-trisulfide reductase)
Source identifiers: KEGG R13227
MetaNetX MNXR199246
